Radio-sensitizing effects of VE-821 and beyond: Distinct phosphoproteomic and metabolomic changes after ATR inhibition in irradiated MOLT-4 cells
Radio-sensitizing effects of VE-821 and beyond: Distinct phosphoproteomic and metabolomic changes after ATR inhibition in irradiated MOLT-4 cells. Barbora Šalovská, et al. PLoS One. 2018;13(7):e0199349. PMC6042708, F14

Metabolite changes were visualized in KEGG pathway maps. Purple and yellow circles represent metabolites upregulated and downregulated, respectively, in response to VE-821 treatment. Left and right halves of the indicated metabolites show changes 6 and 12 hours after irradiation, respectively. Enzymes containing phosphorylation sites affected by VE-821 treatment are indicated by red and blue rounded rectangles.

Text mining of the figure suggests these Homo sapiens genes: PFKL, PGAM1, PDHA1
